Malonyl-CoA biosynthesis in Burkholderia mallei (strain NCTC 10247)

Class: Lipid metabolism

Sub-pathway: malonyl-CoA from acetyl-CoA
Step 1 of 1: Acetyl-coenzyme A carboxylase carboxyl transferase subunit alpha, gene accA (BMA10247_1430), UniProt A3ML41, EC 2.1.3.15
  N(6)-carboxybiotinyl-L-lysyl-[protein] + acetyl-CoA = N(6)-biotinyl-L-lysyl-[protein] + malonyl-CoA [RHEA:54728]
  Location: Cytoplasm
  Evidence for the pathway: by sequence model
